Organism: Rattus norvegicus (Rat)

Sub-pathway: L-asparagine from L-aspartate (L-Gln route)
Step 1 of 1: Asparagine synthetase [glutamine-hydrolyzing], gene Asns, UniProt P49088, EC 3.5.1.2, 6.3.5.4
  L-aspartate + L-glutamine + ATP + H2O => L-asparagine + L-glutamate + AMP + diphosphate + H(+) [RHEA:12228]
  L-glutamine + H2O => L-glutamate + NH4(+) [RHEA:15889]
  L-aspartate + NH4(+) + ATP => L-asparagine + AMP + diphosphate + H(+) [RHEA:11372]

Pathway: L-asparagine biosynthesis (amino-acid biosynthesis) in Rattus norvegicus (Rat).
